Pathway figure: Schematic diagram showing possible points of convergence of intracellular signaling cascades that might lead to NE plus ATP-mediated synergism
Paper: Purinergic and Adrenergic Agonists Synergize in Stimulating Vasopressin and Oxytocin Release. John R. Kapoor, et al. J Neurosci. 2000 Dec 1;20(23):8868-8875. PMC6773085, F10

Caption: Schematic diagram showing possible points of convergence of intracellular signaling cascades that might lead to NE plus ATP-mediated synergism. 1, NE activates the α1 receptor, which is coupled to Gq/11-protein. Activation of the receptor triggers an exchange of GDP for GTP. The trimeric G-protein then dissociates into α and β/γ dimer. The GTP-bound form of the α and/or β/γ subunit then activates the PLC/IP3/PKC pathway.2, ATP binds to the P2X receptor resulting in the opening of a nonspecific ion channel. 3, Both of these events increase intracellular Ca2+. Activation of the IP3 branch of the PLC pathway releases intracellular Ca2+ from the endoplasmic reticulum. Activation of P2X receptors allows Ca2+ entry through the P2X channel. In addition, Na+ influx through the channel depolarizes the membrane, probably opening voltage-sensitive Ca2+ channels and further increasing Ca2+ influx. Thus, increased intracellular Ca2+ represents one major point of convergence. 4, The increase in intracellular Ca2+ increases the activity of kinases. Specifically, because PKC is Ca2+ dependent, higher internal Ca2+ levels increase the activity of PKC. Increases in PKC activity might lead to phosphorylation of the ATP-dependent P2X ion channel, leading to a higher open probability for the channel. 5, PKC and/or Ca2+/calmodulin may phosphorylate transcription factors, thereby inducing transcription of other transcription factors (such as immediate-early genes) or perhaps additional receptors. The observed delay of ∼40 min before the onset of the synergistic response as well as the inhibition of the synergism by actinomycin indicates that this final step is a requirement for synergism.PIP2, Phosphatidylinositol 4,5-bisphosphate.
